A compound

Properties:
- Formula: C16H12O7
- Exact mass: 316.0583
- Mol weight: 316.26

Classification:
- Lipids > PK  Polyketides > PK13 Aromatic polyketides > PK1311 Benzopyranoids
- Phytochemical compounds > Polyketides > Pyrones > Chromones

This compound is Capillarisin.
KEGG compound C08999

Cross-references:
- CAS: 56365-38-9
- PubChem: 11191
- KNApSAcK: C00002420
- NIKKAJI: J11.834F
